Type: phenotype
Organism: Homo sapiens

Curated causal relations that act on it:
1. ERK1/2 (protein family: MAPK3, MAPK1) up-regulates [this phenotype] (indirect).
  Evidence (PMID 24890514; Homo sapiens): The Erk1/2 pathway has a central role in CSF-1R-regulated myeloid differentiation. CSF-1 induces early (peaking at ∼5 min) and persistent (starting at 1 h) waves of MEK/Erk1/2 phosphorylation
2. ETS2 (Protein C-ets-2) up-regulates [this phenotype] (indirect).
  Evidence (PMID 11175361; Homo sapiens): the constitutive expression of ets2 in myeloblast leukemic cells induces their differentiation to macrophages
3. PLCG2 (1-phosphatidylinositol 4,5-bisphosphate phosphodiesterase gamma-2) up-regulates [this phenotype] (indirect).
  Evidence (PMID 24890514; Homo sapiens): Studies with multipotent precursor cell lines (Fig. 4A) indicate that CSF-1R Tyr-807 and Tyr-721 promote macrophage differentiation via the PLC-γ2 pathway
4. S100A9 (Protein S100-A9) down-regulates [this phenotype] (indirect).
  Evidence (PMID 18809714; Mus musculus): We report here that up-regulation of S100A9 in myeloid precursors in cancer inhibits DC and macrophage differentiation and induces accumulation of MDSCs. This may represent a universal molecular mechanism of tumor-induced abnormalities in myeloid cells in cancer, directly linking inflammation and immune suppression.

Regulated entity: Macrophage_differentiation
Identifier: SIGNOR-PH99